Main molecular mechanisms underlying EMT activation
Nanomaterials as Inhibitors of Epithelial Mesenchymal Transition in Cancer Treatment. Marco Cordani, et al. Cancers (Basel). 2020 Jan;12(1):25. PMC7017008, F2

Main molecular mechanisms underlying EMT activation. Transforming growth factor-β (TGF-β) receptor activation induces a classical mother against decapentaplegic (SMAD) pathway, as well as ‘nonclassical’ pathway, such as mitogen-activated protein kinase (MAPKs), Phosphoinositide 3-kinase (PI3K)- mammalian target of rapamycin (mTOR), or Rho guanosine triphosphatase (GTPases), which induce EMT-TFs such as Snail1 and TWIST1. Besides their activity as transcriptional regulators, they control the expression of mesenchymal genes and extracellular matrix (ECM) proteins, such as fibronectin and collagens, whose production is increased during EMT. The alteration of ECM composition causes changes in expression and activation of integrins, which promote migratory proprieties of cancer cells. Integrin signaling in turn sustains EMT induction through extracellular signal–regulated kinase (ERK) and Rho GTPases signaling pathways. Tyrosine receptor ligands (EGF, HGF) and cytokines, such as IL-6 and VEGF, are other factors involved in EMT activation through ERK, PI3K, and NF-κB pathways.

Automatic matches of the figure's words to Homo sapiens gene names (unchecked): HGF, STAT3, EGF, RHO, SMAD2, SMAD3, TWIST1
